Pathway figure: PI3K/AKT signaling pathway
Paper: Intestinal injury signaling pathway in sepsis. Lin Liu, et al. Front Immunol. 2025;16(NA). PMC12245687, F5
Text mining of the figure suggests these Homo sapiens genes: FZD4, NMUR1, LPAR3, LGR6, MRGPRX3, MRGPRX4, GPR151, OXER1, GPRC6A, MRGPRX1, VN1R17P, GPR166P, GRM1, GRM2, GRM3, GRM4, GRM5, GRM6, GRM7, GRM8, CASR, GABBR1, GABBR2, GPR156, GPR158, GPR179, GPRC5A, GPRC5B, GPRC5C, GPRC5D, CUX1, SART3, PIK3R5, PIK3R1, PIK3R2, ARHGEF7, CBFA2T2, PPP1R13B, PPP1R12C, AKT1, AKT2, AKT3, PDK1, PDPK1, ANGPT1, ANGPT2, ANGPT4, AREG, BDNF, CSF1, EFNA1, EFNA2, EFNA3, EFNA4, EFNA5, EGF, EREG, FGF1, FGF10, FGF16, FGF17, FGF18, FGF19, FGF2, FGF20, FGF21, FGF22, FGF23, FGF3, FGF4, FGF5, FGF6, FGF7, FGF8, FGF9, FLT3LG, HGF, IGF1, IGF2, INS, KITLG, NGF, NTF3, NTF4, PDGFA, PDGFB, PDGFC, PDGFD, PGF, TGFA, VEGFA, VEGFB, VEGFC, VEGFD

Caption: Schematic diagram of the PI3K/AKT signaling pathway. Cytosolic PI3K is activated and sequentially phosphorylates the key downstream target mTOR. This activation inhibits autophagy induction by phosphorylating cytoplasmic autophagy-related proteins. Concurrently, the PI3K/mTOR pathway promotes the nuclear translocation of downstream transcription factors, which drive the transcription and translation of immune modulators and growth factors. This dual mechanism enhances intestinal epithelial cell proliferation and mitigates inflammatory damage to the intestinal barrier. Created with BioRender.com
